Glyoxylate cycle in Rhizobium meliloti (strain 1021) (Ensifer meliloti) (Sinorhizobium meliloti)

Class: Carbohydrate metabolism

Sub-pathway: (S)-malate from isocitrate
Step 2 of 2: Malate synthase G, gene glcB (R00062), UniProt Q92TA4, EC 2.3.3.9
  glyoxylate + acetyl-CoA + H2O = (S)-malate + CoA + H(+) [RHEA:18181]
  Cofactors: Mg(2+)
  Location: Cytoplasm
  Function: Involved in the glycolate utilization. Catalyzes the condensation and subsequent hydrolysis of acetyl-coenzyme A (acetyl-CoA) and glyoxylate to form malate and CoA.
  Evidence for the pathway: by sequence model
